Gene list: DUVAL_6H_100NM-IXB-TREATMENT_DN
Species: Arabidopsis thaliana
Database: PlantGSEA
Description: Specifically up-regulated by TA (at least 2-FC after 6 h, p-value < 0.05) but not by IXB. (Table S4 PubmedID:19198845)

The plant cell wall determines cell shape and is the main barrier against environmental challenges. Perturbations in the cellulose content of the wall lead to global modifications in cellular homeostasis, as seen in cellulose synthase mutants or after inhibiting cellulose synthesis. In particular, application of inhibitors of cellulose synthesis such as thaxtomin A (TA) and isoxaben (IXB) initiates a programmed cell death (PCD) in Arabidopsis thaliana suspension cells that is dependent on de novo gene transcription. To further understand how TA and IXB activate PCD, a whole genome microarray analysis was performed on mRNA isolated from Arabidopsis suspension cells exposed to TA and IXB. More than 75% of the genes upregulated by TA were also upregulated by IXB, including genes encoding cell wall-related and calcium-binding proteins, defence/stress-related transcription factors, signalling components and cell death-related proteins. Comparisons with published transcriptional analyses revealed that half of these genes were also induced by ozone, wounding, bacterial elicitor, Yariv reagent, chitin and H2O2. These Data indicate that both IXB and TA activate a similar gene expression profile, which includes an important subset of genes generally induced in response to various biotic and abiotic stress. However, genes typically activated during the defence response mediated by classical salicylic acid, jasmonate or ethylene signalling pathways were not upregulated in response to TA and IXB. These results suggest that inhibition of cellulose synthesis induces PCD by the activation of common stress-related pathways that would somehow bypass the classical hormone-dependent defence pathways.
Authors: Liming Lai and Xijin Ge
Collection: Literature

Genes (63):
- AOS (allene oxide synthase)
- AT1G15010 (mediator of RNA polymerase II transcription subunit)
- AT1G18740 (ROH1, putative (DUF793))
- AT1G19530 (DNA polymerase epsilon catalytic subunit A)
- AT1G30720 (FAD-binding Berberine family protein)
- AT1G33055 (uncharacterized protein)
- AT1G50740 (Transmembrane proteins 14C)
- AT1G56060 (cysteine-rich/transmembrane domain protein B)
- AT1G59860 (HSP20-like chaperones superfamily protein)
- AT1G72900 (Toll-Interleukin-Resistance (TIR) domain-containing protein)
- AT1G72940 (Toll-Interleukin-Resistance (TIR) domain-containing protein)
- AT2G16660 (Major facilitator superfamily protein)
- AT2G17850 (Rhodanese/Cell cycle control phosphatase superfamily protein)
- AT2G23120 (Late embryogenesis abundant protein, group 6)
- AT2G36220 (uncharacterized protein)
- AT3G10040 (sequence-specific DNA binding transcription factor)
- AT3G10980 (PLAC8 family protein)
- AT3G46600 (GRAS family transcription factor)
- AT3G52800 (A20/AN1-like zinc finger family protein)
- AT3G62260 (Protein phosphatase 2C family protein)
- AT4G18950 (Integrin-linked protein kinase family)
- AT4G27450 (aluminum induced protein with YGL and LRDR motifs)
- AT4G28140 (Integrase-type DNA-binding superfamily protein)
- AT4G33560 (Wound-responsive family protein)
- AT4G38410 (Dehydrin family protein)
- AT5G10040 (uncharacterized protein)
- AT5G13200 (GRAM domain family protein)
- AT5G19110 (Eukaryotic aspartyl protease family protein)
- AT5G44350 (ethylene-responsive nuclear protein-like protein)
- AT5G64870 (SPFH/Band 7/PHB domain-containing membrane-associated protein family)
- AT5G66985 (uncharacterized protein)
- ATG8H (Ubiquitin-like superfamily protein)
- ATL2 (TOXICOS EN LEVADURA 2)
- C4H (cinnamate-4-hydroxylase)
- CCoAOMT1 (S-adenosyl-L-methionine-dependent methyltransferases superfamily protein)
- CNGC13 (cyclic nucleotide-gated channel 13)
- CYP83B1 (cytochrome P450, family 83, subfamily B, polypeptide 1)
- CZF1 (zinc finger (CCCH-type) family protein)
- DIR5 (Disease resistance-responsive (dirigent-like protein) family protein)
- ERF11 (ERF domain protein 11)
- ERF71 (Integrase-type DNA-binding superfamily protein)
- EXT4 (extensin 4)
- GSTF8 (glutathione S-transferase phi 8)
- HB1 (hemoglobin 1)
- J11 (Chaperone DnaJ-domain superfamily protein)
- J8 (Chaperone DnaJ-domain superfamily protein)
- JAZ5 (jasmonate-zim-domain protein 5)
- MBF1C (multiprotein bridging factor 1C)
- MKS1 (MAP kinase substrate 1)
- MPK3 (mitogen-activated protein kinase 3)
- NIP2;1 (NOD26-like intrinsic protein 2;1)
- PMZ (zinc finger (AN1-like) family protein)
- PUB22 (plant U-box 22)
- SDR2 (NAD(P)-binding Rossmann-fold superfamily protein)
- SEN1 (Rhodanese/Cell cycle control phosphatase superfamily protein)
- SOBIR1 (Leucine-rich repeat protein kinase family protein)
- SRO5 (uncharacterized protein)
- SYP21 (syntaxin of plants 21)
- TIP (TCV-interacting protein)
- UCC2 (uclacyanin 2)
- UDG4 (UDP-glucose 6-dehydrogenase family protein)
- WRKY40 (WRKY DNA-binding protein 40)
- ZF2 (zinc-finger protein 2)
